# Oberotatug ravtansine (USAN/INN)
KEGG drug D12916

[Properties]
Type: Antibody-drug conjugate

[Efficacy]
Antineoplastic

[Targets]
LY75 (CD205)
TUBB

[Classification]
Target-based classification of drugs > Cell surface molecules and ligands > Other cell surface molecules > CD molecules > LY75 (CD205)
Target-based classification of drugs > Not elsewhere classified > Cellular process > Cytoskeleton > TUBB

[Cross-references]
CAS: 2641919-35-7
PubChem: 497621329
